MNXR205260: reaction in the MetaNetX namespace

Reaction: NADH + acetyl-CoA + FADH2 + 18-hydroxy-18-oxo-dinorleukotriene B4 + H(+) = FAD + W-carboxy leukotriene B4 + CoA + NAD(+) + H2O
Mass and charge balanced.

The same reaction in each source database:
- VMH HMR_1247: Water + Nicotinamide adenine dinucleotide + Coenzyme A + Flavin adenine dinucleotide oxidized + w-carboxy leukotriene B4 => h + Nicotinamide adenine dinucleotide - reduced + Acetyl-CoA + Flavin adenine dinucleotide reduced + 18-Carboxy Dinor Leukotriene B4
